FABP6 (Homo sapiens): relations recorded in Comparative Toxicogenomics Database
Gene-to-gene relations here were derived automatically, often by joining two papers through a shared chemical. They need not mean that one gene acts on the other.

FABP6 has its expression controlled by NOG [PMID 27188386]; NR1H4 [PMID 17963371].
FABP6 is affected by 17beta-estradiol [PMID 23019147, 32622090]; Arsenic [PMID 25304211]; GW 4064 [PMID 22918042, 26655953, 35224661]; L-ascorbic acid [PMID 17639512]; Resveratrol [PMID 23557933]; S-(1,2-dichlorovinyl)-L-cysteine [PMID 35811015]; aflatoxin B1 [PMID 30157460]; aldehyde [PMID 25014914]; all-trans-retinoic acid [PMID 18230668, 33167477]; benzo[a]pyrene [PMID 27901495, 30157460]; benzo[e]pyrene [PMID 30157460]; butanal [PMID 26079696]; butyric acid [PMID 34581912]; chenodeoxycholic acid [PMID 15821044, 15935148, 17963371, 25582706]; deoxycholic acid [PMID 22268002]; deoxynivalenol [PMID 35224661]; dorsomorphin [PMID 27188386]; entinostat [PMID 27188386]; formaldehyde [PMID 23649840]; gold molecular entity [PMID 34973136]; irinotecan [PMID 18927307]; isotretinoin [PMID 20436886]; lipopolysaccharide [PMID 35811015]; lithocholic acid [PMID 15821044, 25582706]; methapyrilene [PMID 30157460].
FABP6 is affected by p-chloromercuribenzoic acid [PMID 26272509, 27188386]; paracetamol [PMID 26690555]; pentanal [PMID 26079696]; perfluorooctanoic acid [PMID 18804290, 36326898]; propanal [PMID 26079696]; quercetin [PMID 17639512]; sodium arsenite [PMID 29301061]; testosterone [PMID 33359661]; triclosan [PMID 30510588]; ursodeoxycholic acid [PMID 15935148, 25582706]; valproic acid [PMID 26272509, 27188386, 29501571]; vorinostat [PMID 27188386].